5-Hydroxytryptamine receptor 3E (gene HTR3E, UniProt A5X5Y0, HMDBP12056)

Organism: Homo sapiens

Associated metabolites
Ethanol (PMID 19270242)